# Protein_ubiquitination
Type: phenotype
Organism: Homo sapiens
Identifier: SIGNOR-PH214

Curated causal relations that act on it:
Ub:HECT_E3 (complex: HECT E3 ligase, Ubiquitin) up-regulates Protein_ubiquitination (phenotype) (indirect).
  Evidence (PMID 34199813; Homo sapiens): The ubiquitination process is mediated sequentially by three classes of enzymes consisting of a Ub-activating enzyme E1, a Ub-conjugating enzyme E2, and a Ub ligase E3. Ub is first activated by E1 in an adenosine 5′-triphosphate (ATP)-dependent manner to form a thioester-linked E1‒Ub conjugate. The activated Ub is then delivered to an E2 enzyme via a transthiolation reaction. Finally, an E3 enzyme, which can bind both a substrate and an E2‒Ub conjugate, mediates the covalent linkage of Ub to the target protein as a tag.

Ub:RBR_E3 (complex: RBR E3 ligase, Ubiquitin) up-regulates Protein_ubiquitination (phenotype) (indirect).
  Evidence (PMID 34199813; Homo sapiens): The ubiquitination process is mediated sequentially by three classes of enzymes consisting of a Ub-activating enzyme E1, a Ub-conjugating enzyme E2, and a Ub ligase E3. Ub is first activated by E1 in an adenosine 5′-triphosphate (ATP)-dependent manner to form a thioester-linked E1‒Ub conjugate. The activated Ub is then delivered to an E2 enzyme via a transthiolation reaction. Finally, an E3 enzyme, which can bind both a substrate and an E2‒Ub conjugate, mediates the covalent linkage of Ub to the target protein as a tag.

Ub:RING_E3 (complex: RING E3 ligase, Ubiquitin) up-regulates Protein_ubiquitination (phenotype) (indirect).
  Evidence (PMID 34199813; Homo sapiens): The ubiquitination process is mediated sequentially by three classes of enzymes consisting of a Ub-activating enzyme E1, a Ub-conjugating enzyme E2, and a Ub ligase E3. Ub is first activated by E1 in an adenosine 5′-triphosphate (ATP)-dependent manner to form a thioester-linked E1‒Ub conjugate. The activated Ub is then delivered to an E2 enzyme via a transthiolation reaction. Finally, an E3 enzyme, which can bind both a substrate and an E2‒Ub conjugate, mediates the covalent linkage of Ub to the target protein as a tag.